MNXR144168: UDP-glucose-fructose glucosyltransferase

Reaction: UDP + sucrose + H(+) = UDP-alpha-D-glucose + beta-D-fructose
Mass and charge balanced.
EC numbers: 2.4.1.13 (sucrose synthase)

The same reaction in each source database:
- MetaCyc SUCROSE-SYNTHASE-RXN: UDP-alpha-D-glucose + beta-D-fructofuranose <=> sucrose + UDP + H+
- ModelSEED rxn27256 (UDP-glucose-fructose glucosyltransferase; SUCROSE-SYNTHASE-RXN.c; Sucrose synthase; Sucrose-UDP glucosyltransferase): UDP-GLUCOSE + beta-D-Fructose = UDP + Sucrose
- ModelSEED rxn29003 (UDP-glucose-fructose glucosyltransferase; SUCROSE-SYNTHASE-RXN.d; Sucrose synthase; Sucrose-UDP glucosyltransferase): UDP-GLUCOSE + beta-D-Fructose = UDP + Sucrose
- ModelSEED rxn37266 (sucrose-UDP glucosyltransferase; NDP-glucose:D-fructose 2-alpha-D-glucosyltransferase; RXN-6222.c.metaexp.BETA-D-FRUCTOSE_CPD-12575_UDP; Sucrose synthase; Sucrose-UDP glucosyltransferase; UDP-glucose-fructose glucosyltransferase; UDPglucose-fructose glucosyltransferase; sucrose synthase; sucrose synthetase; sucrose-uridine diphosphate glucosyltransferase; uridine diphosphoglucose-fructose glucosyltransferase): UDP-glucose + beta-D-Fructose = UDP + Sucrose
- ModelSEED rxn37645 (UDP-glucose-fructose glucosyltransferase; NDP-glucose:D-fructose 2-alpha-D-glucosyltransferase; SUCROSE-SYNTHASE-RXN.d.plantexp.CPD-12575; Sucrose synthase; Sucrose-UDP glucosyltransferase; UDPglucose-fructose glucosyltransferase; sucrose synthase; sucrose synthetase; sucrose-UDP glucosyltransferase; sucrose-uridine diphosphate glucosyltransferase; uridine diphosphoglucose-fructose glucosyltransferase): UDP-glucose + beta-D-Fructose = UDP + Sucrose
